MNXR107838: pentanamide amidohydrolase

Reaction: pentanoate (MNXM3382) + NH4(+) (MNXM729302) = pentanamide (MNXM4081) + H2O (WATER)
Mass and charge balanced.
Compounds:
- pentanoate (MNXM3382; chebi:31011), C5H9O2, charge -1, SMILES CCCCC(=O)[O-]
- NH4(+) (MNXM729302; chebi:28938), H4N, charge 1, SMILES [H][N+]([H])([H])[H]
- pentanamide (MNXM4081; chebi:16459), C5H11NO, charge 0, SMILES CCCCC(N)=O
- H2O (WATER; mnx:WATER), H2O, charge 0, SMILES [H]O[H]
EC numbers: 3.5.1.50 (pentanamidase)

The same reaction in each source database:
- KEGG R02938 (pentanamide amidohydrolase): Pentanamide + H2O <=> Pentanoate + Ammonia
- MetaCyc PENTANAMIDASE-RXN: pentanamide + H2O => pentanoate + ammonium
- Rhea 10000: pentanamide + H2O = pentanoate + NH4(+)
- ModelSEED rxn02105 (Pentanamide amidohydrolase; R02938; pentanamidase; pentanamide amidohydrolase; valeramidase): H2O + Valeramide = NH3 + Valerate
- ModelSEED rxn46009: H2O + Valeramide = Valerate + NH4+
- VMH PENTAMH: Water + Pentanamide => Ammonium + Valeric Acid
